raffinose/stachyose/melibiose transport system substrate-binding protein
KEGG ortholog K10117
Symbol: msmE

[Pathways]
* ABC transporters (map02010)

[Functional classification]
* KEGG Orthology (KO) > Brite Hierarchies > Protein families: signaling and cellular processes > Transporters
* Transporters > ABC transporters, prokaryotic type > Saccharide, polyol, and lipid transporters > Raffinose/stachyose/melibiose transporter

[Genes in model organisms]
* Bacillus subtilis subsp. subtilis 168: msmE, frlO

[Cross-references]
* COG: COG1653
* TC: 3.A.1.1.28 3.A.1.1.53

[References]
* Schneider E. ABC transporters catalyzing carbohydrate uptake. Res Microbiol 152:303-10 (2001) doi:10.1016/S0923-2508(01)01201-3
* Russell RR et al. A binding protein-dependent transport system in Streptococcus mutans responsible for multiple sugar metabolism. J Biol Chem 267:4631-7 (1992) PMID:1537846
* Rosenow C et al. Regulation of the alpha-galactosidase activity in Streptococcus pneumoniae: characterization of the raffinose utilization system. Genome Res 9:1189-97 (1999) doi:10.1101/gr.9.12.1189
* Webb AJ et al. Two closely related ABC transporters in Streptococcus mutans are involved in disaccharide and/or oligosaccharide uptake. J Bacteriol 190:168-78 (2008) doi:10.1128/JB.01509-07
